DECR2 (Peroxisomal 2,4-dienoyl-CoA reductase [(3E)-enoyl-CoA-producing], Q9NUI1), Homo sapiens

Lipid metabolism enzyme curated in SwissLipids (SLP:000001050). Curated reactions: 3.

- NADPH + (2E,4E)-hexadienoyl-CoA + H+ => (3E)-hexenoyl-CoA + NADP+ [RHEA:44913]
- (2E,4E)-decadienoyl-CoA + H+ + NADPH => NADP+ + (3E)-decenoyl-CoA [RHEA:44917]
- H+ + (2E,4Z,7Z,10Z,13Z,16Z,19Z)-docosaheptaenoyl-CoA + NADPH => (3E,7Z,10Z,13Z,16Z,19Z)-docosahexaenoyl-CoA + NADP+ [RHEA:44921]